Curated chemical-gene interactions, Comparative Toxicogenomics Database
Organism: organism not stated

The compound binds to protein:
- AR (PMID 25349334)

Interactions in context:
- [butylparaben co-treated with the compound] promotes the reaction [isobutyl-4-hydroxybenzoate inhibits the reaction [Metribolone results in increased activity of AR protein]] (PMID 20132345)

Compound: propylparaben (MeSH C006068)
